MNXR137634: Co(III) Reductase: S. oneidensis

Reaction: methylmenaquinone 7 [side 1] + 2 Co(2+) [side 2] = methymenaquinol 7 [side 1] + 2 Co(3+) [side 2]
Not balanced or not checked. Transport between compartments.
Compounds:
- methylmenaquinone 7 (MNXM1755; seedM:cpd17027)
- Co(2+) (MNXM90960; chebi:48828), Co, charge 2, SMILES [Co+2]
- methymenaquinol 7 (MNXM1843; seedM:cpd17026)
- Co(3+) (MNXM47356; chebi:49415), Co, charge 3, SMILES [Co+3]

The same reaction in each source database:
- ModelSEED rxn13679 (Co(III) Reductase: S. oneidensis; CBLTR4): 2 Co3+ [inside] + methymenaquinol 7 [outside] = 2 H+ [inside] + 2 Co2+ [inside] + methylmenaquinone 7 [outside]
